ACHE (Homo sapiens): relations recorded in HumanCyc
These relations were computed from reaction records, so a cited paper may support only one of the underlying steps.

ACHE catalyses a step that follows the step catalysed by CHAT.
ACHE catalyses a step that precedes the step catalysed by ACSS1; ACSS2 [PMID 10843999]; ACSS3; CHAT; CHDH [PMID 23906661]; CHKA [PMID 17007874]; CHKB.
ACHE controls consumption of acetylcholine [PMID 3075, 1517212, 1748670, 1909249, 11053835, 11283752 and 5 more].
ACHE controls production of acetate [PMID 1517212, 1748670, 11053835, 11283752, 18457821]; choline [PMID 1517212, 1748670, 11053835, 11283752, 18457821].